PaaR regulon
Paracoccus denitrificans PD1222, RegPrecise 3

Biological process: Phenylacetic acid degradation
Effector: Phenylacetyl-CoA
Regulator family: TetR
Regulog: PaaR - Rhodobacterales
Regulator type: Transcription factor
Regulation mode: repressor
Size: 21 genes in 4 operons
Method: comparative genomics reconstruction; positions are relative to the first gene's start codon

Regulated operons:
Operon paaF-paaY-paaK-paaR
  Site: ATTGACCGGCCGGTCGGTTTAT at -74 (score 6.6)
  paaF (Pden_4799): Enoyl-CoA hydratase (EC 4.2.1.17)
  paaY (Pden_4800): thioesterase superfamily protein
  paaK (Pden_4801): Phenylacetate-coenzyme A ligase (EC 6.2.1.30)
  paaR (Pden_4802): Transcriptional regulator of phenylacetic acid degradation, TetR family
Operon paaJ-paaA-paaB-paaC-paaD-paaE-Pden_4805-paaZ
  Site: ATTGACCAATCGGTCGGTGAAT at -61 (score 6)
  paaJ (Pden_4811): Beta-ketoadipyl CoA thiolase (EC 2.3.1.-)
  paaA (Pden_4810): Phenylacetate-CoA oxygenase, PaaA subunit
  paaB (Pden_4809): Phenylacetate-CoA oxygenase, PaaB subunit
  paaC (Pden_4808): Phenylacetate-CoA oxygenase, PaaC subunit
  paaD (Pden_4807): Phenylacetate-CoA oxygenase, PaaD subunit
  paaE (Pden_4806): Probable phenylacetic acid degradation NADH oxidoreductase paaE (EC 1.-.-.-)
  Pden_4805: Phenylacetic acid catabolic protein
  paaZ (Pden_4804): Aldehyde dehydrogenase (EC 1.2.1.3), PaaZ
Operon Pden_4813-paaX
  Site: ATTGACCGACCGAACGGTTAAC at -74 (score 5.9)
  Pden_4813: Penicillin G acylase
  paaX (Pden_4812): Phenylacetic acid degradation operon negative regulatory protein paaX
Operon paaZ2-livK-livH-livF-livM1-livM2-fadB
  Site: ATAAACCGACCGGCCGGTCAAT at -20 (score 6.6)
  paaZ2: Aldehyde dehydrogenase (EC 1.2.1.3), PaaZ
  livK (Pden_4797): Putative branched-chain amino acid ABC transporter, substrate-binding component
  livH (Pden_4796): Putative branched-chain amino acid ABC transporter, permease component
  livF (Pden_4795): Putative branched-chain amino acid ABC transporter, permease component 2
  livM1 (Pden_4794): utative branched-chain amino acid ABC transporter, ATPase component 1
  livM2 (Pden_4793): utative branched-chain amino acid ABC transporter, ATPase component 2
  fadB (Pden_4792): Enoyl-CoA hydratase (EC 4.2.1.17)
